# Uricase (At2g26230, UniProt O04420)

Organism: Arabidopsis thaliana
EC: 1.7.3.3

## Function
Uricase is an enzyme in the peroxisome that catalyzes a reaction in the urate degradation to ureidoglycolate pathway whereby urate is converted into 5-hydroxyisourate.

## Reactions catalysed
Uric acid + Oxygen + Water => 5-Hydroxyisourate + Hydrogen peroxide
1,3,7-Trimethyluric acid + Oxygen + 2 Water => 3,6,8-Trimethylallantoin + Carbon dioxide + Hydrogen peroxide